# 2,2-Bis(4-hydroxyphenyl)-propanoic acid
KEGG compound C13633

Properties
* Formula: C15H14O4
* Exact mass: 258.0892
* Mol weight: 258.27

Reactions
* 2,2-Bis(4-hydroxyphenyl)-1-propanol <=> 2,2-Bis(4-hydroxyphenyl)-propanoic acid (R06887)

Pathways
* Bisphenol degradation (map00363)
* Microbial metabolism in diverse environments (map01120)

Cross-references
* CAS: 92549-67-2
* PubChem: 586249
* ChEBI: 19287
* J-GLOBAL: J805.272G
